protodeoxyviolaceinate (cpd24293) in ModelSEED biochemistry

formula C21H14N3O2, charge -1, mass 341.0; SMILES O=C([O-])c1[nH]c(-c2c[nH]c3ccccc23)cc1-c1c[nH]c2ccccc12; InChIKey SFLGFRJGKHRRID-UHFFFAOYSA-M

Synonyms: 3,5-di(1H-indol-3-yl)-1H-pyrrole-2-carboxylate; prodeoxyviolaceinate; protodeoxyviolaceinic acid

MetaCyc CPD-14320; ChEBI 90907

Formed in:
- 2 2-imino-3-(indol-3-yl)propanoate <=> CO2 + NH3 + 2 H+ + protodeoxyviolaceinate (rxn23601)
- N-[2-(carboxylatoamino)-1,2-bis(1H-indol-3-yl)ethyl]carbamate <=> CO2 + NH3 + protodeoxyviolaceinate (rxn46259)
Consumed in:
- NADPH + O2 + H+ + protodeoxyviolaceinate => H2O + NADP + protoviolaceinate (rxn23602, EC 1.14.13.-)
- NADPH + O2 + H+ + protodeoxyviolaceinate => H2O + NADP + deoxyviolaceinate (rxn23605, EC 1.14.13.-)
- O2 + H+ + protodeoxyviolaceinate => H2O + CO2 + prodeoxyviolacein (rxn23607)
- O2 + H+ + protodeoxyviolaceinate + NADH-P-OR-NOP <=> H2O + protoviolaceinate + NAD-P-OR-NOP (rxn40970, EC 1.14.13.217)
- O2 + H+ + protodeoxyviolaceinate + NADH-P-OR-NOP <=> H2O + deoxyviolaceinate + NAD-P-OR-NOP (rxn45413)
- NADH + O2 + H+ + protodeoxyviolaceinate => H2O + NAD + protoviolaceinate (rxn52798)
- NADH + O2 + H+ + protodeoxyviolaceinate => H2O + NAD + deoxyviolaceinate (rxn52826)
- NADH + 2 O2 + 2 H+ + protodeoxyviolaceinate => 2 H2O + NAD + CO2 + deoxyviolacein (rxn52831)
- NADPH + 2 O2 + 2 H+ + protodeoxyviolaceinate => 2 H2O + NADP + CO2 + deoxyviolacein (rxn52832)
- NADPH + 2 O2 + 2 H+ + protodeoxyviolaceinate => 2 H2O + NADP + CO2 + proviolacein (rxn52833)
- NADH + 2 O2 + 2 H+ + protodeoxyviolaceinate => 2 H2O + NAD + CO2 + proviolacein (rxn52834)